EC 2.6.1.80: nicotianamine aminotransferase (BRENDA)
Reaction: nicotianamine + 2-oxoglutarate = 3''-deamino-3''-oxonicotianamine + L-glutamate
Class: Transferases > Transferring nitrogenous groups > Transaminases
Synonyms: NAAT I, NAAT II, naat-A, naat-B, NAAT-III, NAAT1, nicotianamine transaminase, OsNAAT1, OsNAAT2, OsNAAT3, OsNAAT4, OsNAAT5
KEGG pathways: Biosynthesis of secondary metabolites
MetaCyc pathways: 2'-deoxymugineic acid phytosiderophore biosynthesis

Protein:
- Hordeum vulgare, Oryza sativa [Kanazawa 1995, Cheng 2007]
- LOC123154591 (A0A1D5RTF7), LOC123059564 (A0A1D5RWZ6), LOC123182310 (A0A1D5SSY7), A0A1D5SWF7, A0A1X9QHH3, A0A1X9QHI5; Triticum aestivum [Beasley 2017]
- naat-A (Q9ST02); Hordeum vulgare [Takahashi 2001]
- naat-A (Q9ST02), naat-B (Q9ST03); Hordeum vulgare [Takahashi 1999, Masuda 2013]
- Q0IS70, NAAT1 (Q6K2Y8), Q6K4T7; Oryza sativa [Inoue 2008]

Natural substrates and products:
- a point mutation in a gene encoding nicotianamine aminotransferase (NAAT1) stimulates the Fe(II) acquisition system and leads to iron accumulation in rice; Oryza sativa [Cheng 2007]
- nicotianamine + 2-oxoglutarate -> 3''-deamino-3''-oxonicotianamine + L-glutamate; Hordeum vulgare, Triticum aestivum [Kanazawa 1995, Takahashi 2001, Takahashi 1999, Beasley 2017]

Cofactors:
- pyridoxal 5'-phosphate; Triticum aestivum [Beasley 2017]

KM:
- 0.4 mM for nicotianamine; Hordeum vulgare [Kanazawa 1995]
- 0.9 mM for nicotianamine; Hordeum vulgare [Kanazawa 1995]

Specific activity:
- 0.0005 µmol/min/mg; Hordeum vulgare [Kanazawa 1995]
- 0.00088 µmol/min/mg; Hordeum vulgare [Kanazawa 1995]

Function:
- evolution (sequence structure and length of the TaNAAT1, TaNAAT2 and TaDMAS1 genes in Triticum aestivum cv. Gladius, comparison, phylogenetic tree, overview); Triticum aestivum [Beasley 2017]
- metabolism (iron (Fe) uptake in graminaceous plant species occurs via the release and uptake of Fe-chelating compounds known as mugineic acid family phytosiderophores (MAs). In the MAs biosynthetic pathway, nicotianamine aminotransferase (NAAT) and deoxymugineic acid synthase (DMAS, EC 1.1.1.285) enzymes catalyse the formation of 2'-deoxymugineic acid (DMA) from nicotianamine (NA). The TaNAAT1, TaNAAT2 and TaDMAS1 genes are differentially regulated by plant Fe status and their expression is significantly upregulated in root tissues from day five onwards during a seven-day Fe deficiency treatment. Expression levels of the TaNAAT1, TaNAAT2, and TaDMAS1 genes are temporally regulated in wheat roots to enable rapid DMA biosynthesis in response to Fe deficiency and avoid NA depletion); Triticum aestivum [Beasley 2017]
- physiological function (the nicotianamine aminotransferase and deoxymugineic acid synthase genes are essential to iron uptake in Triticum aestivum); Triticum aestivum [Beasley 2017]

Expression:
- up-regulated (TaNAAT1 and TaNAAT2 genes are differentially regulated by plant Fe status and their expression is significantly upregulated in root tissues from day five onwards during a seven-day Fe deficiency treatment); Triticum aestivum [Beasley 2017]

Source tissue:
- TaNAAT2 genes are expressed at highest levels in anther tissues whilst the TaNAAT1 genes are expressed at highest levels in root tissues of bread wheat, tissue expression profile, overview; Triticum aestivum [Beasley 2017]
- anther; Triticum aestivum [Beasley 2017]
- anther (high expression level); Triticum aestivum [Beasley 2017]
- bract (mature); Triticum aestivum [Beasley 2017]
- bract (mature, very low expression level); Triticum aestivum [Beasley 2017]
- carpel; Triticum aestivum [Beasley 2017]
- carpel (veryl low expression); Triticum aestivum [Beasley 2017]
- caryopsis; Triticum aestivum [Beasley 2017]
- leaf (OsNAAT1 is induced in all the cells of Fe-deficient leaves); Oryza sativa [Inoue 2008]
- leaf (from seedling); Triticum aestivum [Beasley 2017]
- mesocotyl; Triticum aestivum [Beasley 2017]
- mesocotyl (very low expression level); Triticum aestivum [Beasley 2017]
- plant crown; Triticum aestivum [Beasley 2017]
- plant crown (very low expression level); Triticum aestivum [Beasley 2017]
- root; Hordeum vulgare [Kanazawa 1995, Takahashi 1999]
- root (Fe-deficiency induces expression of naat-A); Hordeum vulgare [Takahashi 1999]
- root (Fe-deficiency induces expression of naat-B); Hordeum vulgare [Takahashi 1999]
- root (OsNAAT1, but not OsNAAT2-6, is strongly up-regulated by Fe deficiency, both in roots and shoots); Oryza sativa [Inoue 2008]
- root (OsNAAT1, but not OsNAAT2-6, is strongly up-regulated by Fe deficiency, both in roots and shoots. OsNAAT1 is expressed in companion and pericycle cells adjacent to the protoxylem of Fe-sufficient roots); Oryza sativa [Inoue 2008]
- root (from seedling and embryo); Triticum aestivum [Beasley 2017]
- root (from seedling and embryo, high expression level); Triticum aestivum [Beasley 2017]
- root (occurs in Fe-deficient barley roots); Hordeum vulgare [Kanazawa 1995]
- seedling; Triticum aestivum [Beasley 2017]
- shoot (OsNAAT1, but not OsNAAT2-6, is strongly up-regulated by Fe deficiency, both in roots and shoots); Oryza sativa [Inoue 2008]
- shoot (OsNAAT1, but not OsNAAT2-6, is strongly up-regulated by Fe deficiency, both in roots and shoots. OsNAAT1 expression is observed in the companion cells of Fe-sufficient shoots); Oryza sativa [Inoue 2008]

Subunits:
- x * 46600, deduced from nucleotide sequence; Hordeum vulgare [Takahashi 1999]

Molecular weight:
- 46600 Da (x * 46600, deduced from nucleotide sequence); Hordeum vulgare [Takahashi 1999]
- 80000 Da (gel filtration); Hordeum vulgare [Kanazawa 1995]
- 90000 Da (gel filtration); Hordeum vulgare [Kanazawa 1995]

pI:
- 5.8 (deduced from nucleotide sequence); Hordeum vulgare [Takahashi 1999]
- 6.8 (deduced from nucleotide sequence); Hordeum vulgare [Takahashi 1999]

Cloning:
- expression in Escherichia coli; Oryza sativa [Inoue 2008]
- expression in Oryza sativa; Hordeum vulgare [Takahashi 2001]
- expression in Saccharomyces cerevisiae; Hordeum vulgare [Takahashi 1999]
- gene NAAT1-A, genetic organization, sequence comparisons, phylogenetic tree, the three TaNAAT1 genes are located on chromosomal group 1, quantitative reverse transcription-PCR enzyme expression analysis; Triticum aestivum [Beasley 2017]
- gene NAAT1-B, genetic organization, sequence comparisons, phylogenetic tree, the three TaNAAT1 genes are located on chromosomal group 1, quantitative reverse transcription-PCR enzyme expression analysis; Triticum aestivum [Beasley 2017]
- gene NAAT1-D, genetic organization, sequence comparisons, phylogenetic tree, the three TaNAAT1 genes are located on chromosomal group 1, quantitative reverse transcription-PCR enzyme expression analysis; Triticum aestivum [Beasley 2017]
- gene NAAT2-A, genetic organization, sequence comparisons, phylogenetic tree, the three TaNAAT2 genes are located on chromosomal group 1, quantitative reverse transcription-PCR enzyme expression analysis; Triticum aestivum [Beasley 2017]
- gene NAAT2-B, genetic organization, sequence comparisons, phylogenetic tree, the three TaNAAT2 genes are located on chromosomal group 1, quantitative reverse transcription-PCR enzyme expression analysis; Triticum aestivum [Beasley 2017]
- gene NAAT2-D, genetic organization, sequence comparisons, phylogenetic tree, the three TaNAAT2 genes are located on chromosomal group 1, quantitative reverse transcription-PCR enzyme expression analysis; Triticum aestivum [Beasley 2017]

Purification:
- Butyl Toyopearl 650M, hydroxylapatite, DEAE-Sephacel; Hordeum vulgare [Kanazawa 1995]
- Butyl toyopearl, hydroxylapatite, DEAE-Sepharose; Hordeum vulgare [Takahashi 1999]
- Butyl toyopearl, hydroxylapatite, DEAE-Sepharose, NA-Sepharose; Hordeum vulgare [Takahashi 1999]

Application:
- agriculture (production of biofortified rice via introduction of the soybean ferritin gene (Soyfer H2) driven by two endosperm-specific promoters, along with the barley nicotianamine synthase gene NAS1, two nicotianamine aminotransferase genes Naat-A and Naat-B, and a mugineic acid synthase gene IDS3 to enhance mugineic acid production in rice plants. Lines expressing both ferritin and mugineic acid biosynthetic genes show signs of iron-deficiency tolerance in calcareous soil. The iron concentration in polished T3 seeds is increased by 4- and 2.5times, respectively); Hordeum vulgare [Masuda 2013]
- agriculture (the TaNAAT1, TaNAAT2 and TaDMAS1 genes provides a valuable genetic resource for improving bread wheat growth on Fe deficient soils and enhancing grain Fe nutrition); Triticum aestivum [Beasley 2017]

Names used:
- NAAT; Triticum aestivum [Beasley 2017]
- NAAT I; Hordeum vulgare [Kanazawa 1995]
- NAAT II; Hordeum vulgare [Kanazawa 1995]
- naat-A; Hordeum vulgare [Takahashi 2001, Takahashi 1999, Masuda 2013]
- naat-B; Hordeum vulgare [Takahashi 2001, Takahashi 1999, Masuda 2013]
- NAAT-III; Hordeum vulgare [Takahashi 1999]
- NAAT1; Oryza sativa [Cheng 2007]
- NAAT1-A; Triticum aestivum [Beasley 2017]
- NAAT1-B; Triticum aestivum [Beasley 2017]
- NAAT1-D; Triticum aestivum [Beasley 2017]
- NAAT2-A; Triticum aestivum [Beasley 2017]
- NAAT2-B; Triticum aestivum [Beasley 2017]
- NAAT2-D; Triticum aestivum [Beasley 2017]
- nicotianamine aminotransferase 1; Triticum aestivum [Beasley 2017]
- nicotianamine aminotransferase 2; Triticum aestivum [Beasley 2017]
- OsNAAT1; Oryza sativa [Inoue 2008]
- OsNAAT2; Oryza sativa [Inoue 2008]
- OsNAAT3; Oryza sativa [Inoue 2008]
- OsNAAT4; Oryza sativa [Inoue 2008]
- OsNAAT5; Oryza sativa [Inoue 2008]
- TaNAAT; Triticum aestivum [Beasley 2017]

References:
[Kanazawa 1995] Kanazawa, K.; Higuchi, K.; Nishizawa, N.K.; Fushiya, S.; Mori, S. Detection of two distinct isoenzymes of nicotianamine aminotransferase in Fe-deficient barley roots (1995), J. Exp. Bot., 46, 1241-1244.
[Takahashi 2001] Takahashi, M.; Nakanishi, H.; Kawasaki, S.; Nishizawa, N.K.; Mori, S. Enhanced tolerance of rice to low iron availability in alkaline soils using barley nicotianamine aminotransferase genes (2001), Nat. Biotechnol., 19, 466-469.
[Takahashi 1999] Takahashi, M.; Yamaguchi, H.; Nakanishi, H.; Shioiri, T.; Nishizawa, N.K.; Mori, S. Cloning two genes for nicotianamine aminotransferase, a critical enzyme in iron acquisition (Strategy II) in graminaceous plants (1999), Plant Physiol., 121, 947-956.
[Inoue 2008] Inoue, H.; Takahashi, M.; Kobayashi, T.; Suzuki, M.; Nakanishi, H.; Mori, S.; Nishizawa, N.K. Identification and localisation of the rice nicotianamine aminotransferase gene OsNAAT1 expression suggests the site of phytosiderophore synthesis in rice (2008), Plant Mol. Biol., 66, 193-203.
[Cheng 2007] Cheng, L.; Wang, F.; Shou, H.; Huang, F.; Zheng, L.; He, F.; Li, J.; Zhao, F.J.; Ueno, D.; Ma, J.F.; Wu, P. Mutation in nicotianamine aminotransferase stimulated the Fe(II) acquisition system and led to iron accumulation in rice (2007), Plant Physiol., 145, 1647-1657.
[Masuda 2013] Masuda, H.; Kobayashi, T.; Ishimaru, Y.; Takahashi, M.; Aung, M.S.; Nakanishi, H.; Mori, S.; Nishizawa, N.K. Iron-biofortification in rice by the introduction of three barley genes participated in mugineic acid biosynthesis with soybean ferritin gene (2013), Front. Plant Sci., 4, 132.
[Beasley 2017] Beasley, J.T.; Bonneau, J.P.; Johnson, A.A.T. Characterisation of the nicotianamine aminotransferase and deoxymugineic acid synthase genes essential to Strategy II iron uptake in bread wheat (Triticum aestivum L.) (2017), PLoS ONE, 12, e0177061 .